MNXR148357: R03792

Reaction: NADH (MNXM10) + H(+) (MNXM1) + phenylglyoxylate (MNXM764) = (S)-mandelate (MNXM726677) + NAD(+) (MNXM8)
Mass and charge balanced.
EC numbers: 1.1.1.-

The same reaction in each source database:
- KEGG R03792: (S)-Mandelate + NAD+ <=> alpha-Oxo-benzeneacetic acid + NADH + H+
- ModelSEED rxn02689 (R03792): NAD + (S)-Mandelate = NADH + H+ + Benzoylformate
